A compound

## Properties
  Formula: C12H16BrClO
  Exact mass: 290.0073
  Mol weight: 291.61

This compound is Furocaespitane.
KEGG compound C17113

## Cross-references
  CAS: 51847-78-0
  PubChem: 96023586
  ChEBI: 80939
  KNApSAcK: C00011941
  NIKKAJI: J13.069I
